Type: synthetic organic

Targets:
P2Y11 receptor [P2RY11] (antagonist; pEC50 7.3-7.7; human; PMID 18404494)
P2Y11 receptor [P2RY11] (antagonist, selective; pIC50 6.4-7.1; human; PMID 19815812)

Ligand: NF340